Organism: Enterococcus faecalis (strain ATCC 700802 / V583)

Sub-pathway: D-fructose 6-phosphate from N-acetylneuraminate
Step 3 of 5: N-acetylmannosamine-6-phosphate 2-epimerase, gene nanE (EF_0540), UniProt Q8KU93, EC 5.1.3.9
  an N-acyl-D-mannosamine 6-phosphate => an N-acyl-D-glucosamine 6-phosphate [RHEA:23932]
  aldehydo-N-acetyl-D-mannosamine 6-phosphate => N-acetyl-D-glucosamine 6-phosphate [RHEA:25257]
  Function: Epimerase involved in the degradation of sialic acid. Converts N-acetylmannosamine-6-phosphate (ManNAc-6-P) to N-acetylglucosamine-6-phosphate (GlcNAc-6-P).
  Evidence for the pathway: by sequence model
Step 5 of 5: Glucosamine-6-phosphate deaminase, gene nagB (EF_0466), UniProt P59687, EC 3.5.99.6
  alpha-D-glucosamine 6-phosphate + H2O = beta-D-fructose 6-phosphate + NH4(+) [RHEA:12172]
  Evidence for the pathway: by sequence model

Pathway: N-acetylneuraminate degradation (amino-sugar metabolism) in Enterococcus faecalis (strain ATCC 700802 / V583).
